Regulator: CAMK2A (calcium/calmodulin dependent protein kinase II alpha)
Species: Homo sapiens
Database: CollecTRI2
Regulator class: candidate transcription cofactor
Content: signed links from curated resources and from text mining of abstracts (ExTRI2); counts in brackets are statements of an increase or a decrease

Activated targets (11):
- MMP9 (matrix metallopeptidase 9): ExTRI2; PMID 31889960
- MMP2 (matrix metallopeptidase 2): ExTRI2; PMID 31889960
- G6PD (glucose-6-phosphate dehydrogenase): ExTRI2; PMID 30919283
- PLA2G4A (phospholipase A2 group IVA): ExTRI2; PMID 8939965
- FN1 (fibronectin 1): ExTRI2; PMID 31889960
- SERGEF (secretion regulating guanine nucleotide exchange factor): ExTRI2; PMID 22294157
- GRIA1 (glutamate ionotropic receptor AMPA type subunit 1): ExTRI2; PMID 34607601
- MCU (mitochondrial calcium uniporter): ExTRI2; PMID 32275945
- GSTP1 (glutathione S-transferase pi 1): ExTRI2; PMID 36709476
- MECP2 (methyl-CpG binding protein 2): ExTRI2; PMID 34607601
- AVP (arginine vasopressin): ExTRI2; PMID 30923740

Repressed targets (3):
- EZH2 (enhancer of zeste 2 polycomb repressive complex 2 subunit): ExTRI2; PMID 32483123
- NOS1 (nitric oxide synthase 1): ExTRI2; PMID 12218415
- SOX2 (SRY-box transcription factor 2): ExTRI2 (1 up, 1 down); PMID 32483123

Targets with no sign in the literature, given a positive sign by the database's default rules (2):
- BDNF (brain derived neurotrophic factor): ExTRI2; PMID 32508597
- CAMK2G (calcium/calmodulin dependent protein kinase II gamma): ExTRI2; PMID 29560374
